Mandelonitrile (cpd00439) in ModelSEED biochemistry

formula C8H7NO, charge 0, mass 133.0; SMILES N#C[C@H](O)c1ccccc1; InChIKey NNICRUQPODTGRU-QMMMGPOBSA-N

Synonyms: (+)-mandelonitrile; (2R)-hydroxy(phenyl)acetonitrile; (R)-mandelonitrile; (R)-(+)-mandelonitrile; (R)-Mandelonitrile; Benzaldehyde cyanohydrin; d-mandelonitrile

KEGG C00561; MetaCyc CPD-12702; ChEBI 18450

Formed in:
- H2O + (R)-Prunasin <=> D-Glucose + Mandelonitrile (rxn01860, EC 3.2.1.118)
- H2O + (R)-Prunasin <=> beta-D-Glucose + Mandelonitrile (rxn15342, EC 3.2.1.118)
- H2O + (R)-Prunasin <=> Mandelonitrile + alpha-D-Glucose (rxn15343, EC 3.2.1.118)
- NADPH + O2 + H+ + (Z)-Phenylacetaldehyde oxime => 2 H2O + NADP + Mandelonitrile (rxn40385)
- O2 + N-Benzylformamide + Reduced flavin <=> 2 H2O + H+ + Mandelonitrile + Flavin (rxn42144, EC 1.14.14.44)
- O2 + Benzyl cyanide + Reduced flavin <=> H2O + H+ + Mandelonitrile + Flavin (rxn44098, EC 1.14.14.77)
- H2O + (R)-Amygdalin <=> Mandelonitrile + Gentiobiose (rxn44908, EC 3.2.1.119)
- O2 + (E)-Phenylacetaldoxime + reduced [NADPH--hemoprotein reductase] <=> 2 H2O + H+ + Mandelonitrile + oxidized [NADPH--hemoprotein reductase] (rxn53270)
- O2 + Benzyl cyanide + reduced [NADPH--hemoprotein reductase] <=> H2O + H+ + Mandelonitrile + oxidized [NADPH--hemoprotein reductase] (rxn53271)
Consumed in:
- Mandelonitrile <=> HCN + Benzaldehyde (rxn01296, EC 4.1.2.10)
- Mandelonitrile + Vicianose <=> H2O + (R)-Vicianin (rxn02604, EC 3.2.1.119)
- UDP-glucose + Mandelonitrile <=> UDP + H+ + (R)-Prunasin (rxn40386, EC 2.4.1.354)
- O2 + Mandelonitrile => H2O2 + benzoyl cyanide (rxn42322, EC 1.1.3.49)